Kinetic measurements of one enzymatic reaction
Arabidopsis thaliana: adenylate dimethylallyltransferase (ADP/ATP-dependent) (EC 2.5.1.112), IPT4 (Q9SB60). Source: Identification of plant cytokinin biosynthetic enzymes as dimethylallyl diphosphate:ATP/ADP isopentenyltransferases (PMID 11479373).
  forward direction; cofactor Mg2+
Humulus lupulus: adenylate dimethylallyltransferase (EC 2.5.1.27).
  forward direction; rate law Michaelis-Menten; recombinant; pH 8, 25 °C; kcat 0.02183 ± 0.0015 s^-1, concentration(Dimethylallyl diphosphate) 0.0001 M, concentration(unknown compound) 0.02 mg/ml, concentration(ATP) 1e-05 to 5e-05 M, kcat/Km(ATP) 1340 M^-1 s^-1, Km(ATP) 1.62e-05 ± 3.2e-06 M
  forward direction; rate law Michaelis-Menten; recombinant; pH 8, 25 °C; concentration(ATP) 0.0001 M, Km(Dimethylallyl diphosphate) 1.95e-05 ± 3.2e-06 M, kcat 0.02717 ± 0.001667 s^-1, concentration(Dimethylallyl diphosphate) 1e-05 to 5e-05 M, concentration(unknown compound) 0.02 mg/ml, kcat/Km(Dimethylallyl diphosphate) 1397 M^-1 s^-1
Also curated for: Humulus lupulus EC 2.5.1.27 adenylate dimethylallyltransferase (PMID 15381407).

Reaction: ATP + Dimethylallyl diphosphate <-> Diphosphate + N6-(delta2-Isopentenyl)-adenosine 5'-triphosphate (SABIO-RK)
KEGG Reaction: R08051
MetaNetX Reaction: MNXR111632
Rhea Reaction: 36334 36333 36331 36332
MetaCyc Reaction: RXN-4303